Organism: Candida albicans (strain SC5314 / ATCC MYA-2876) (Yeast)

Sub-pathway: L-homocysteine from S-adenosyl-L-homocysteine
Step 1 of 1: Adenosylhomocysteinase, gene SAH1 (CAALFM_C504270CA), UniProt P83783, EC 3.13.2.1
  S-adenosyl-L-homocysteine + H2O = L-homocysteine + adenosine [RHEA:21708]
  Cofactors: NAD(+)
  Location: Cytoplasm

Pathway: L-homocysteine biosynthesis (amino-acid biosynthesis) in Candida albicans (strain SC5314 / ATCC MYA-2876) (Yeast).
